A drug

Properties
* Formula: C13H10ClF3N4O
* Exact mass: 330.0495
* Mol weight: 330.69

Efficacy
* Dementia therapeutic agent, Synaptic vesicle modulator

Targets
* SV2A

Pathways of the targets
* ECM-receptor interaction (hsa04512)

Class
* Neuropsychiatric agent
* DG01969  Racetam derivative, nootropic

This drug is Plosaracetam (USAN/INN).
KEGG drug D13077

Classification
* Drug groups > Neuropsychiatric agent > DG01969  Racetam derivative, nootropic
* Target-based classification of drugs > Transporters > Major facilitator superfamily > VNT family > SV2A

Comment
* Treatment of dementia of the Alzheimer's type

Cross-references
* CAS: 1651179-19-9
* PubChem: 507530392
